7,8-dihydroneopterin triphosphate biosynthesis in Bacillus anthracis (strain CDC 684 / NRRL 3495)

Class: Cofactor biosynthesis

Sub-pathway: 7,8-dihydroneopterin triphosphate from GTP
Step 1 of 1: GTP cyclohydrolase 1, gene folE (BAMEG_3061), UniProt C3L8S8, EC 3.5.4.16
  GTP + H2O = 7,8-dihydroneopterin 3'-triphosphate + formate + H(+) [RHEA:17473]
  Evidence for the pathway: by sequence model
